L-Lysine 1,6-lactam (cpd01832) in ModelSEED biochemistry

formula C6H13N2O, charge 1, mass 129.0; SMILES [NH3+][C@H]1CCCCNC1=O; InChIKey BOWUOGIPSRVRSJ-YFKPBYRVSA-O

Synonyms: (3S)-2-oxoazepan-3-aminium; (S)-2-Aminohexano-6-lactam; (S)-2-aminohexano-6-lactam; L-2-Amino-hexano-6-lactam; L-2-Aminohexano-6-lactam; L-2-amino-hexano-6-lactam; L-2-aminohexano-6-lactam; L-2-ammoniohexano-6-lactam(1+)

KEGG C02837; MetaCyc L-2-AMINO-HEXANO-6-LACTAM; ChEBI 58113

Formed in:
- L-Lysine => H2O + L-Lysine 1,6-lactam (rxn00323, EC 3.5.2.11)
Consumed in:
- L-Lysine 1,6-lactam <=> D-2-Amino-hexano-6-lactam (rxn03238, EC 5.1.1.15)